Left side:
- 3alpha,7alpha,12alpha-trihydroxy-5beta-cholestan-26-oyl-CoA [3α,7α,12α-trihydroxy-5β-cholestan-26-oyl-CoA(4−)]: CHEBI:63001; formula C48H76N7O20P3S, charge -4; SMILES CC(CCC[C@@H](C)[C@H]1CC[C@H]2[C@@H]3[C@H](O)C[C@@H]4C[C@H](O)CC[C@]4(C)[C@H]3C[C@H](O)[C@]12C)C(=O)SCCNC(=O)CCNC(=O)[C@H](O)C(C)(C)COP(=O)([O-])OP(=O)([O-])OC[C@H]1O[C@@H](n2cnc3c(N)ncnc32)[C@H](O)[C@@H]1OP(=O)([O-])[O-]
- H2O [water]: CHEBI:15377; formula H2O, charge 0; SMILES O
Right side:
- 3alpha,7alpha,12alpha-trihydroxy-5beta-cholestan-26-oyl-4'-phosphopantetheine [S-(3α,7α,12α-trihydroxy-5β-cholestan-26-oyl)-4'-phosphopantetheine(2−)]: CHEBI:132021; formula C38H65N2O11PS, charge -2; SMILES CC(CCC[C@@H](C)[C@H]1CC[C@H]2[C@@H]3[C@H](O)C[C@@H]4C[C@H](O)CC[C@]4(C)[C@H]3C[C@H](O)[C@]12C)C(=O)SCCNC(=O)CCNC(=O)[C@H](O)C(C)(C)COP(=O)([O-])[O-]
- adenosine 3',5'-bisphosphate [adenosine 3',5'-bismonophosphate(4−)]: CHEBI:58343; formula C10H11N5O10P2, charge -4; SMILES Nc1ncnc2c1ncn2[C@@H]1O[C@H](COP(=O)([O-])[O-])[C@@H](OP(=O)([O-])[O-])[C@H]1O
- 2 x H(+) [hydron]: CHEBI:15378; formula H, charge 1; SMILES [H+]
Reaction SMILES (left to right): [H][C@@]12C[C@H](O)CC[C@]1(C)[C@@]1([H])C[C@H](O)[C@@]3(C)[C@@]([H])(CC[C@]3([H])[C@]([H])(C)CCCC(C)C(=O)SCCNC(=O)CCNC(=O)[C@H](O)C(C)(C)COP(=O)([O-])OP(=O)([O-])OC[C@H]3O[C@@H](N4C=NC5=C4N=CN=C5N)[C@H](O)[C@@H]3OP(=O)([O-])[O-])[C@]1([H])[C@H](O)C2.[H]O[H]>>[H][C@@]12C[C@H](O)CC[C@]1(C)[C@@]1([H])C[C@H](O)[C@@]3(C)[C@@]([H])(CC[C@]3([H])[C@H](C)CCCC(C)C(=O)SCCNC(=O)CCNC(=O)[C@H](O)C(C)(C)COP(=O)([O-])[O-])[C@]1([H])[C@H](O)C2.NC1=NC=NC2=C1N=CN2[C@@H]1O[C@H](COP(=O)([O-])[O-])[C@@H](OP(=O)([O-])[O-])[C@H]1O.[H+].[H+]
Status: approved, chemically balanced.

Enzymes curated in Swiss-Prot (2 proteins, 2 organisms):
- Mus musculus (Mouse): Nudt7, Peroxisomal coenzyme A diphosphatase NUDT7 (Q99P30; physiological direction left-to-right; experimental; PMID:18799520)
- Homo sapiens (Human): NUDT7, Peroxisomal coenzyme A diphosphatase NUDT7 (P0C024; physiological direction left-to-right; by similarity)

Literature: PMID:18799520

These participants make up RHEA:50040: 3alpha,7alpha,12alpha-trihydroxy-5beta-cholestan-26-oyl-CoA + H2O = 3alpha,7alpha,12alpha-trihydroxy-5beta-cholestan-26-oyl-4'-phosphopantetheine + adenosine 3',5'-bisphosphate + 2 H(+)
Gene Ontology function: GO:0010945 coenzyme A diphosphatase activity
Specific form of: an acyl-CoA + H2O = an acyl-4'-phosphopantetheine + adenosine 3',5'-bisphosphate + 2 H(+) (RHEA:50044)
